ModelSEED biochemistry: EC 1.2.99

27 reactions.

rxn22632 | 4,4'-diapolycopenedial dehydrogenase | 2 H2O + 4,4'-Diapolycopenedial + 2 Acceptor <=> 2 H+ + 4,4'-diapolycopen-4,4'-dioic acid + 2 Donor-H2 | EC 1.2.99.-; MetaCyc RXN-12225; not balanced as written (CPDFORMERROR)
rxn23238 | carbon monoxide dehydrogenase complex | H2O + CO => CO2 + H+ + H2 | EC 1.2.99.-; MetaCyc RXN-12907
rxn41185 | unnamed reaction | Glycolaldehyde + Acceptor <=> H+ + Glycolate + Donor-H2 | EC 1.2.99.-; MetaCyc RXN-14642; not balanced as written (CPDFORMERROR)
rxn05803 | carbon-monoxide:acceptor oxidoreductase | H2O + CO + A <=> CO2 + AH2 | EC 1.2.99.2; KEGG R00296; also called Carbon-monoxide:(acceptor) oxidoreductase; not balanced as written (MI:H:-3/N:-1/R:-1|CI:-1)
rxn06847 | Acetyl-CoA:(acceptor) oxidoreductase | Acetyl-CoA + Corrinoid <=> CO2 + Methylcorrinoid | EC 1.2.99.2; not balanced as written (MI:C:-21/H:-31/N:-7/O:-15/P:-3/S:-1|CI:5)
rxn19251 | carbon-monoxide dehydrogenase | H2O + CO + Acceptor <=> CO2 + Donor-H2 | EC 1.2.99.2; MetaCyc CARBON-MONOXIDE-DEHYDROGENASE-RXN; also called anaerobic carbon monoxide dehydrogenase; carbon monoxide oxygenase; carbon-monoxide dehydrogenase (acceptor); carbon-monoxide:(acceptor) oxidoreductase; not balanced as written (CPDFORMERROR)
rxn00749 | acetaldehyde:pyrroloquinoline-quinone oxidoreductase | H2O + Acetaldehyde + Pyrroloquinoline-quinone => Acetate + H+ + PQQH2 | EC 1.2.99.3; KEGG R01019
rxn02520 | R03535 | H2O + Pyrroloquinoline-quinone + 2-Propyn-1-al => H+ + Propynoate + PQQH2 | EC 1.2.99.3; KEGG R03535
rxn03469 | R05120 | H2O + Pyrroloquinoline-quinone + 3-Butyn-1-al => H+ + PQQH2 + 3-Butynoate | EC 1.2.99.3; KEGG R05120; also called 3-Butynoate:(pyrroloquinoline-quinone) oxidoreductase
rxn05857 | aldehyde:acceptor oxidoreductase | H2O + A + RCHO <=> Carboxylic acid + AH2 | EC 1.2.99.3, 1.2.99.6, 1.2.99.7; KEGG R00544; also called Aldehyde:(acceptor) oxidoreductase; not balanced as written (MI:H:-2/N:-1/R:-1)
rxn15054 | aldehyde:acceptor oxidoreductase | H2O + A + RCHO <=> AH2 + Fatty acid | EC 1.2.99.3, 1.2.99.6, 1.2.99.7; KEGG R00638; not balanced as written (MI:H:-2/N:-1/R:-1)
rxn17214 | aldehyde dehydrogenase (acceptor) | H2O + Acceptor + Aldehydes <=> H+ + Carboxylates + Donor-H2 | EC 1.2.99.3, 1.2.99.6, 1.2.99.7; MetaCyc 1.2.99.3-RXN, 1.2.99.7-RXN, CARBOXYLATE-REDUCTASE-RXN; also called AORDd; Mop; aldehyde dehydrogenase (FAD-independent); aldehyde dehydrogenase (pyrroloquinoline-quinone); not balanced as written (CPDFORMERROR)
rxn17215 | aldehyde oxidase | H2O + Acceptor + Aldehydes <=> H+ + Carboxylates + Donor-H2 | EC 1.2.99.3, 1.2.99.6, 1.2.99.7; MetaCyc 1.2.99.3-RXN, 1.2.99.7-RXN, CARBOXYLATE-REDUCTASE-RXN; also called AORDd; Mop; aldehyde dehydrogenase (FAD-independent); aldehyde dehydrogenase (acceptor); not balanced as written (CPDFORMERROR); obsolete duplicate of rxn17214
rxn24944 | RXN-8470.c | 2 H2O + Crocetin dialdehyde + Acceptor <=> 4 H+ + Crocetin + Donor-H2 | EC 1.2.99.3; MetaCyc RXN-8470; not balanced as written (CPDFORMERROR)
rxn31991 | - | H2O + Pyrroloquinoline-quinone + 2-Propyn-1-al => H+ + Propynoate + PQQH2 | EC 1.2.99.3; KEGG R03535; obsolete duplicate of rxn02520, rxn31995
rxn31995 | - | H2O + Pyrroloquinoline-quinone + 2-Propyn-1-al => H+ + Propynoate + PQQH2 | EC 1.2.99.3; KEGG R03535; obsolete duplicate of rxn02520, rxn31991
rxn32931 | 3-Butynoate:(pyrroloquinoline-quinone) oxidoreductase | H2O + Pyrroloquinoline-quinone + 3-Butyn-1-al => H+ + PQQH2 + 3-Butynoate | EC 1.2.99.3; KEGG R05120; obsolete duplicate of rxn03469, rxn32933
rxn32933 | 3-Butynoate:(pyrroloquinoline-quinone) oxidoreductase | H2O + Pyrroloquinoline-quinone + 3-Butyn-1-al => H+ + PQQH2 + 3-Butynoate | EC 1.2.99.3; KEGG R05120; obsolete duplicate of rxn03469, rxn32931
rxn06294 | Formylmethanofuran:(acceptor) oxidoreductase | H2O + Formylmethanofuran + A <=> CO2 + Methanofuran + AH2 | EC 1.2.99.5; KEGG R03015; not balanced as written (MI:H:-1/N:-1/R:-1|CI:1)
rxn07849 | R08060 | H2O + Formylmethanofuran => Formate + Methanofuran | EC 1.2.99.5; KEGG R08060
rxn11938 | Formylmethanofuran:(NAD) oxidoreductase | H2O + NAD + Formylmethanofuran => NADH + CO2 + Methanofuran | EC 1.2.99.5
rxn19729 | formylmethanofuran:(acceptor) oxidoreductase | H2O + Acceptor + Formyl-methanofurans <=> CO2 + 4 H+ + Donor-H2 + Methanofurans | EC 1.2.99.5; MetaCyc FORMYLMETHANOFURAN-DEHYDROGENASE-RXN; also called formylmethanofuran dehydrogenase; formylmethanofuran:acceptor oxidoreductase; not balanced as written (CPDFORMERROR)
rxn05812 | acetaldehyde:acceptor oxidoreductase | H2O + Acetaldehyde + A <=> Acetate + AH2 | EC 1.2.99.6; KEGG R00326; also called Acetaldehyde:(acceptor) oxidoreductase; not balanced as written (MI:H:-3/N:-1/R:-1|CI:-1)
rxn44740 | unnamed reaction | H2O + FAD + Aldehydes <=> FADH2 + Carboxylates | EC 1.2.99.7; MetaCyc 1.2.99.7-RXN
rxn40156 | D-glyceraldehyde:acceptor oxidoreductase (FAD-containing) | H2O + D-Glyceraldehyde + A <=> Glycerate + AH2 | EC 1.2.99.8; KEGG R10324; not balanced as written (MI:H:-3/N:-1/R:-1|CI:-1)
rxn41376 | unnamed reaction | H2O + D-Glyceraldehyde + Acceptor <=> H+ + Glycerate + Donor-H2 | EC 1.2.99.8; MetaCyc GLYCERALDEHYDE-DEHYDRO-RXN; not balanced as written (CPDFORMERROR)
rxn42139 | unnamed reaction | H2O + Acceptor + 4,4'-diapolycopene-4-al <=> H+ + Donor-H2 + 4,4'-diapolycopene-4-oate | EC 1.2.99.10; MetaCyc RXN-18993; not balanced as written (CPDFORMERROR)